Curated chemical-gene interactions, Comparative Toxicogenomics Database
Organism: Homo sapiens

The compound results in decreased expression of:
- ADIPOQ (PMID 17483542)
- LEP (PMID 19059660)

The compound results in decreased expression of mRNA:
- PDGFA, PDGFB (PMID 10352363)

The compound results in decreased activity of protein:
- ACE (PMID 10543928)

The compound results in increased expression of:
- ADIPOQ (PMID 17483542)

The compound results in increased activity of protein:
- REN (PMID 1327051)

Interactions in context:
- candesartan promotes the reaction [the compound results in increased expression of ADIPOQ] (PMID 17483542)
- the compound promotes the reaction [candesartan results in increased expression of ADIPOQ] (PMID 17483542)
- [Simvastatin co-treated with the compound] results in decreased expression of CCL2 protein (PMID 15184351)
- CES1 protein results in increased hydrolysis of the compound (PMID 25445008)
- the compound inhibits the reaction [Cyclosporine results in increased expression of CYBA mRNA] (PMID 12352326)
- the compound inhibits the reaction [Tacrolimus results in increased expression of CYBA mRNA] (PMID 12352326)
- candesartan promotes the reaction [the compound results in increased expression of LEP] (PMID 17483542)
- the compound promotes the reaction [candesartan results in increased expression of LEP] (PMID 17483542)
- the compound inhibits the reaction [Tetradecanoylphorbol Acetate results in increased expression of PDGFA mRNA] (PMID 10352363)
- the compound inhibits the reaction [Tetradecanoylphorbol Acetate results in increased expression of PDGFB mRNA] (PMID 10352363)
- the compound inhibits the reaction [SLC15A1 protein results in increased uptake of glycylsarcosine] (PMID 18713951)
- the compound inhibits the reaction [Cyclosporine results in increased expression of TGFB1 mRNA] (PMID 12352326)
- the compound inhibits the reaction [Tacrolimus results in increased expression of TGFB1 mRNA] (PMID 12352326)

Effects on cell and tissue processes:
- the compound results in decreased cell population proliferation, in Mesangial Cells, Cells, Cultured (PMID 10352363)
- candesartan promotes the reaction [the compound results in decreased regulation of blood pressure], in Cardiovascular System (PMID 17483542)
- the compound promotes the reaction [candesartan results in decreased regulation of blood pressure], in Cardiovascular System (PMID 17483542)
- the compound results in decreased regulation of blood pressure, in Cardiovascular System (PMID 10619581, 12352326, 17483542)
- [Simvastatin co-treated with the compound] results in decreased regulation of blood pressure, in Cardiovascular System (PMID 15184351)
- the compound inhibits the reaction [Cyclosporine results in increased response to oxidative stress], in Kidney (PMID 12352326)
- the compound inhibits the reaction [Tacrolimus results in increased response to oxidative stress], in Kidney (PMID 12352326)

Compound: Ramipril (MeSH D017257)
